Succinylornithine transaminase (astC, b1748, UniProt P77581); also called SOAT, Carbon starvation protein C, Succinylornithine aminotransferase

Organism: Escherichia coli K-12 MG1655
EC: 2.6.1.81
General function: Involved in transaminase activity
Specific function: Catalyzes the transamination of N(2)-succinylornithine and alpha-ketoglutarate into N(2)-succinylglutamate semialdehyde and glutamate. Can also act as an acetylornithine aminotransferase

Pathways:
Arginine and proline metabolism (ec00330)

Metabolites:
alpha-Ketoglutarate; L-Glutamate; N-Acetyl-L-glutamate 5-semialdehyde; N-Acetylornithine; N2-Succinyl-L-glutamic acid 5-semialdehyde; N2-Succinyl-L-ornithine; Oxoglutaric acid

Gene Ontology:
Function: binding; catalytic activity; cofactor binding; pyridoxal phosphate binding; transaminase activity; transferase activity; transferase activity, transferring nitrogenous groups
Process: arginine metabolic process; cellular amino acid and derivative metabolic process; cellular amino acid metabolic process; cellular metabolic process; glutamine family amino acid metabolic process; metabolic process

References:
PMID 9097039, PMID 9278503, PMID 9696780, PMID 16738553, PMID 9696779